Pathway figure: Blood Bacteria-Free DNA in Septic Mice Enhances LPS-Induced Inflammation in Mice through Macrophage Response
Paper: Blood Bacteria-Free DNA in Septic Mice Enhances LPS-Induced Inflammation in Mice through Macrophage Response. Warerat Kaewduangduen, et al. Int J Mol Sci. 2022 Feb;23(3):1907. PMC8836862, F10
Possible Homo sapiens genes, matched automatically to the figure's text: TLR4, MYD88, TRAF6, IRF3, TLR9
Possible Mus musculus genes, matched automatically to the figure's text: Myd88, Traf6, Irf3, Tlr9

Caption: The working hypothesis demonstrates a simultaneous stimulation of surface TLR-4 and endosomal TLR-9 by LPS and bacteria-free DNA, respectively, which induces inflammatory responses through MyD88, and non-MyD88 (TRIF), which induces TRAF-6 [,]. The vigorous inflammatory stimulation, especially cytokine production, requires high cell energy, mostly by the glycolysis pathway [], which might cause mitochondrial damage with higher inflammatory responses [,]. MyD88, myeloid differentiation primary response 88; TRIF, TIR-domain-containing adapter-inducing interferon-β; TRAF6, TNF receptor associated factor 6; IRF-3, interferon regulatory factor 3. Figure created using Biorender (https://biorender.com/, accessed on 29 January 2022).
